Golvatinib
KEGG drug group DG01367

Class
  Antineoplastic
  DG01918  Tyrosine kinase inhibitor
  DG01917  Receptor tyrosine kinase inhibitor

Members
  D10224  Golvatinib (USAN)
  D10465  Golvatinib tartrate (USAN)
